Protein: Faah (fatty acid amide hydrolase)
Species: Mus musculus
Database: PhosphoSitePlus regulatory sites
Protein type: EC 3.5.1.99; Hydrolase; Membrane protein, integral
UniProt: O08914

Modified sites with a known effect (1):
- S241 phosphorylation: LGTDIGGsIRFPSAF | domain Amidase | function: molecular association, regulation | protein binding: NLRP3 (induced) | PMID 36104448
